Abcc8, Kcnj11 mouse PMID:23624089
Organism: Mus musculus
Type: Gene Ontology causal activity model

Activities:
1. activity of Kcnj11 [PMID 23624089]
   occurs in: regular cardiac myocyte [PMID 23624089]
   is causally upstream of or within action potential [PMID 23624089]

2. activity of Abcc8 [PMID 23624089]
   occurs in: regular cardiac myocyte [PMID 23624089]
   is causally upstream of or within action potential [PMID 23624089]

3. activity of Abcc8 [PMID 23624089]
   occurs in: regular cardiac myocyte [PMID 23624089]
   is causally upstream of or within cellular response to nutrient levels [PMID 23624089]

4. activity of Kcnj11 [PMID 23624089]
   occurs in: regular cardiac myocyte [PMID 23624089]
   is causally upstream of or within cellular response to nutrient levels [PMID 23624089]

Gene products: Abcc8, Kcnj11